Reaction class: C1x-C8x:*-*:C8y+N1y-C8y+N5y; N1y-N5y:*-*:C1a+C1x+C8y-C1a+C8x+C8y
KEGG reaction class RC01204 (atom-type changes at the reaction centre, the different atoms and the matched atoms)

Substrate-product pairs:
  Dihydrosanguinarine / Sanguinarine
  Dihydrochelirubine / Chelirubine
  Dihydromacarpine / Macarpine

Reactions:
  Dihydrosanguinarine + Oxygen + H+ <=> Sanguinarine + Hydrogen peroxide (R04703)
  Dihydrochelirubine + Oxygen + H+ <=> Chelirubine + Hydrogen peroxide (R04706)
  Dihydromacarpine + Oxygen + H+ <=> Macarpine + Hydrogen peroxide (R04768)
  Dihydrosanguinarine + NAD+ <=> Sanguinarine + NADH + H+ (R10798)
  Dihydrosanguinarine + NADP+ <=> Sanguinarine + NADPH + H+ (R10799)
  Dihydrochelirubine + NAD+ <=> Chelirubine + NADH + H+ (R10800)
  Dihydrochelirubine + NADP+ <=> Chelirubine + NADPH + H+ (R10801)

Pathways:
  Isoquinoline alkaloid biosynthesis (rn00950)
  Metabolic pathways (rn01100)
  Biosynthesis of secondary metabolites (rn01110)

Orthologs:
  tetrahydroprotoberberine oxidase [EC:1.3.3.8] (K22089)
